MNXR115435: tripeptide aminopeptidase

Reaction: a proteinogenic amino acid + a dipeptide = a tripeptide + H2O
Not balanced or not checked.
Compounds:
- a proteinogenic amino acid (MNXM1075; metacycM:Amino-Acids-20), C2H4NO2*, charge 0, SMILES [*][C@H]([NH3+])C(=O)[O-]
- a dipeptide (MNXM729062; metacycM:DIPEPTIDES), C4H6N2O3*2, charge 0, SMILES [*]C([NH3+])C(=O)NC([*])C(=O)[O-]
- a tripeptide (MNXM733319; metacycM:TRIPEPTIDES), C6H8N3O4*3, charge 0, SMILES [*][C@H]([NH3+])C(=O)N[C@@H]([*])C(=O)N[C@@H]([*])C(=O)[O-]
- H2O (WATER; mnx:WATER), H2O, charge 0, SMILES [H]O[H]
EC numbers: 3.4.11.4 (tripeptide aminopeptidase)

The same reaction in each source database:
- MetaCyc 3.4.11.4-RXN: a tripeptide + H2O => a proteinogenic amino acid + a dipeptide
